# DDB2
Type: protein
Organism: Homo sapiens
Identifier: Q92466
Protein name: DNA damage-binding protein 2

Targets:
- DDB2 up-regulates E2F1 by binding. PMID 9418871
- DDB2 is a component of DDB2/DDB1 (complex). PMID 9418871